Regulon: rpsD regulon
Species: Bacillus subtilis 168
Database: SubtiWiki
Description: ribosomal protein S4 (uS4)
Regulator gene: ribosomal protein S4 (BS4)
Function: translation
Locus: BSU_29660

Repressed targets (1):
- rpsD (BSU_29660), ribosomal protein S4 (uS4): autorepression
